MNXR136915: glycerol-3-phosphate acyltransferase

Reaction: sn-glycerol 3-phosphate + generic acyl-acp for phospholipids = 1-Acyl-sn-glycerol 3-phosphate + ACP
Not balanced or not checked.
Compounds:
- sn-glycerol 3-phosphate (MNXM66; chebi:57597), C3H7O6P, charge -2, SMILES O=P([O-])([O-])OC[C@H](O)CO
- generic acyl-acp for phospholipids (MNXM8641; seedM:cpd16596)
- 1-Acyl-sn-glycerol 3-phosphate (MNXM728511; seedM:cpd00517), C4H6O7P*, charge -2, SMILES [*]C(=O)OC[C@@H](O)COP(=O)([O-])[O-]
- ACP (MNXM740696; seedM:cpd11493)

The same reaction in each source database:
- ModelSEED rxn12339 (glycerol-3-phosphate acyltransferase; GLYCEROL-3-P-ACYLTRANSFER-PL-RXN): Glycerol-3-phosphate + generic acyl-acp for phospholipids = 1-Acyl-sn-glycerol 3-phosphate + ACP
